Reaction: 20,21-diprenylterpendole I + 3 a reduced flavin + 3 O2 = lolitriol + 3 an oxidized flavin + 4 H2O
Not balanced or not checked.
Compounds:
- 20,21-diprenylterpendole I (MNXM1100320; chebi:181372), C37H51NO5, charge 0, SMILES CC(C)=CCC1=C(CC=C(C)C)C2=C(C=C1)NC1=C2C[C@@H]2CC[C@@]3(O)[C@@]45O[C@@H]4[C@H](O)[C@@H](C(C)(C)O)O[C@H]5CC[C@]3(C)[C@@]12C
- a reduced flavin (MNXM728238; chebi:62787), C12H11N4O2*, charge 0, SMILES [*]N1C2=CC(C)=C(C)C=C2NC2=C1NC(=O)NC2=O
- O2 (MNXM735438; chebi:15379), O2, charge 0, SMILES O=O
- lolitriol (MNXM1100329; chebi:182758), C37H49NO7, charge 0, SMILES CC(C)(O)[C@H]1O[C@H]2CC[C@@]3(C)[C@@](O)(CC[C@H]4CC5=C(NC6=C5C5=C(C=C6)C(=O)[C@@H]6[C@@H](C5)C(C)(C)OC6(C)C)[C@@]43C)[C@]23O[C@@H]3[C@@H]1O
- an oxidized flavin (MNXM729100; chebi:60531), C12H8N4O2*, charge -1, SMILES [*]N1C2=CC(C)=C(C)C=C2N=C2C(=O)[N-]C(=O)N=C21
- H2O (WATER; mnx:WATER), H2O, charge 0, SMILES [H]O[H]

The same reaction in each source database:
- MetaCyc: 20,21-diprenylterpendole I + 3 a reduced [NADPH-hemoprotein reductase] + 3 dioxygen => lolitriol + 3 an oxidized [NADPH-hemoprotein reductase] + 4 H2O

Names: 20,21-diprenylterpendole I monooxygenase
EC numbers: 1.14.14
Source identifiers: MetaCyc RXN-15960
MetaNetX MNXR150812
